Reaction: Photon (608 to 666 nm, orange/red) (MNXM145673) + Protochlorophyllide a (MNXM163566) + NADPH (MNXM738702) = NADP(+) (MNXM5) + Chlorophyllide a (MNXM735405)
Not balanced or not checked.
Compounds:
- Photon (608 to 666 nm, orange/red) (MNXM145673; biggM:photon646)
- Protochlorophyllide a (MNXM163566; biggM:pchlda)
- NADPH (MNXM738702; chebi:57783), C21H26N7O17P3, charge -4, SMILES NC(=O)C1=CN([C@@H]2O[C@H](COP(=O)([O-])OP(=O)([O-])OC[C@H]3O[C@@H](N4C=NC5=C4N=CN=C5N)[C@H](OP(=O)([O-])[O-])[C@@H]3O)[C@@H](O)[C@H]2O)C=CC1
- NADP(+) (MNXM5; chebi:58349), C21H25N7O17P3, charge -3, SMILES NC(=O)C1=CC=C[N+]([C@@H]2O[C@H](COP(=O)([O-])OP(=O)([O-])OC[C@H]3O[C@@H](N4C=NC5=C4N=CN=C5N)[C@H](OP(=O)([O-])[O-])[C@@H]3O)[C@@H](O)[C@H]2O)=C1
- Chlorophyllide a (MNXM735405; biggM:chlld)

The same reaction in each source database:
- BiGG: Chlorophyllide a + Nicotinamide adenine dinucleotide phosphate = H+ + Nicotinamide adenine dinucleotide phosphate - reduced + Protochlorophyllide a + Photon (608 to 666 nm, orange/red)

Names: Protochlorophyllide oxidoreductase (light-dependent, 648 nm)

Source identifiers: BiGG PCHLD646OR
MetaNetX MNXR102404
